Possible Homo sapiens genes, matched automatically to the figure's text: TLR4, CXCR4, MYD88, IRAK4, IRAK2, IRAK1, SOCS3, TRAF6, MIR9-2

Caption: Hypothetical model for neuroimmune-related actions of miRNAs in brain of human alcoholics (e.g., in microglia). Bacterial lipopolysaccharides (LPS) from commensal bacteria, for example, could leak into the bloodstream due to gut leakiness induced by alcohol consumption. A compromised blood brain barrier due to high ethanol concentration in the blood will consequently allow LPS to reach the brain and trigger TLR signaling cascades that activate nuclear factor kappa B (NFκB) and induce the transcription of a variety of pro-inflammatory genes (e.g., cytokines), as well as miRNA genes. Newly synthesized pro-inflammatory factors are secreted to unleash a systemic neuroinflammatory response and to maintain a positive feedback loop in same activated cell. These second round of pro-inflammatory factor production is achieved through the expression of alternative cytokine receptors in the activated cell, which signal back to the nucleus through the JAK/STAT pathway to induce production of additional pro-inflammatory factors (e.g., interferons) and miRNA genes. To avoid over-amplification of these signals and excessive inflammation due to hyper-responsiveness to LPS insult, specific miRNAs (e.g., members of the miR-146, miR-152, and let-7 families) are consequently upregulated in order to suppress TLR4/CXCR4 signaling through inhibition of multiple cascade transducers such as IL1 receptor-associated kinases (IRAKs), TNF receptor-associated factor 6 (TRAF6), and TLR4/CXCR4 themselves, among others. As a compensatory reaction, other miRNAs (e.g., miR-203) that activate the alternative JAK/STAT pathway are also upregulated in an effort to maintain the immune-activated state of the specific cell subtype while promoting a benign, contained inflammatory response. Concomitantly, immune-activated cells implement miRNA-mediated epigenetics mechanisms, such as DNA methylation and histone methylation and/or acetylation) that ensure chromatin modification and global changes in gene expression that allow for long-term homeostatic changes and cellular adaptations under the particular environmental conditions. Expectedly, miRNAs that target epigenetic factors are also activated in order to control and/or fine-tune the ongoing remodeling of the cellular epigenome.
Paper: Understanding Alcoholism Through microRNA Signatures in Brains of Human Alcoholics. Yury O. Nunez, et al. Front Genet. 2012;3:43. PMC3322338, F1
Pathway figure: Hypothetical model for neuroimmune-related actions of miRNAs in brain of human alcoholics (e.g., in microglia)
